Sdha, succinate dehydrogenase complex, subunit A, flavoprotein (Fp) (Rattus norvegicus)

Lipid-related gene in the LIPID MAPS Proteome Database (LMP012915). Gene ID 157074. UniProt Q920L2.

Alternate names: succinate dehydrogenase [ubiquinone] flavoprotein subunit, mitochondrial; fp; flavoprotein subunit of complex II;
Map Location: 1p11
EC Number: 1.3.5.1
Summary: subunit of the mitochondrial succinate hehydrogenase that is involved in the oxidation of succinate; mutation of human homolog is associated with Leigh syndrome [RGD, Feb 2006]
Catalytic Activity: Succinate + a quinone = fumarate + a quinol.
Cofactor: Name=FAD; Xref=ChEBI:CHEBI:57692; Evidence= ;
Function: Flavoprotein (FP) subunit of succinate dehydrogenase (SDH) that is involved in complex II of the mitochondrial electron transport chain and is responsible for transferring electrons from succinate to ubiquinone (coenzyme Q). Can act as a tumor suppressor
Pathway: Carbohydrate metabolism; tricarboxylic acid cycle; fumarate from succinate (eukaryal route): step 1/1.
Ptm: Deacetylated by SIRT3
Ptm: Phosphorylation at Tyr-207 is important for efficient electron transfer in complex II and the prevention of ROS generation
Similarity: Belongs to the FAD-dependent oxidoreductase 2 family. FRD/SDH subfamily
Subcellular Location: Mitochondrion inner membrane ; Peripheral membrane protein ; Matrix side .
Subunit: Component of complex II composed of four subunits: the flavoprotein (FP) SDHA, iron-sulfur protein (IP) SDHB, and a cytochrome b560 composed of SDHC and SDHD. Interacts with SDHAF2/SDH5; interaction is required for FAD attachment (By similarity). Interacts with TRAP1 (By similarity)
KEGG pathways: Alzheimer's disease; Carbon metabolism; Citrate cycle, second carbon oxidation, 2-oxoglutarate => oxaloacetate; Citrate cycle (TCA cycle); Citrate cycle (TCA cycle, Krebs cycle); Huntington's disease; Metabolic pathways; Non-alcoholic fatty liver disease (NAFLD); Oxidative phosphorylation; Parkinson's disease; Succinate dehydrogenase (ubiquinone)
Reactome pathways: Citric acid cycle (TCA cycle); Metabolism; Pyruvate metabolism and Citric Acid (TCA) cycle; Respiratory electron transport; Respiratory electron transport, ATP synthesis by chemiosmotic coupling, and heat production by uncoupling proteins.; The citric acid (TCA) cycle and respiratory electron transport
GO function: flavin adenine dinucleotide binding (IEA); succinate dehydrogenase (ubiquinone) activity (IMP)
GO process: nervous system development (IEA); respiratory electron transport chain (ISS); succinate metabolic process (ISS); tricarboxylic acid cycle (IEA)
GO component: mitochondrial inner membrane (ISS); mitochondrial respiratory chain complex II (ISS)
Domains: FAD binding domain; Fumarate reductase/succinate dehydrogenase flavoprotein-like, C-terminal; Fumarate reductase/succinate dehydrogenase, FAD-binding site; Succinate dehydrogenase, flavoprotein subunit; Succinate dehydrogenase/fumarate reductase flavoprotein, catalytic domain; Succinate dehydrogenase/fumarate reductase, flavoprotein subunit